Organism: Emericella variecolor GF10
Core enzymes: HR-PKS

Genes, in cluster order
- shmA (BBI47418.1): polyketide synthase ShmA
- shmB (BBI47419.1): FAD-dependent monooxygenase ShmB

References: PMID 32129542, doi:10.1002/anie.202001024

The cluster makes shimalactones (FunBGCs FBGC00566).